Organism: Salmonella typhimurium (strain LT2 / SGSC1412 / ATCC 700720)

Sub-pathway: pyridoxal 5'-phosphate from pyridoxal
Step 1 of 1: Pyridoxine/pyridoxal/pyridoxamine kinase, gene pdxK (STM2435), UniProt P40192, EC 2.7.1.35
  pyridoxal + ATP = pyridoxal 5'-phosphate + ADP + H(+) [RHEA:10224]
  pyridoxine + ATP = pyridoxine 5'-phosphate + ADP + H(+) [RHEA:25108]
  pyridoxamine + ATP = pyridoxamine 5'-phosphate + ADP + H(+) [RHEA:25104]
  Cofactors: Mg(2+)
  Evidence for the pathway: by sequence model
Step 1 of 1: Pyridoxal kinase PdxY, gene pdxY (STM1450), UniProt Q8ZPM8, EC 2.7.1.35
  pyridoxal + ATP = pyridoxal 5'-phosphate + ADP + H(+) [RHEA:10224]
  Cofactors: Mg(2+)
  Function: Pyridoxal kinase involved in the salvage pathway of pyridoxal 5'-phosphate (PLP). Catalyzes the phosphorylation of pyridoxal to PLP.
  Evidence for the pathway: by sequence model

Sub-pathway: pyridoxamine 5'-phosphate from pyridoxamine
Step 1 of 1: Pyridoxine/pyridoxal/pyridoxamine kinase, gene pdxK (STM2435), UniProt P40192, EC 2.7.1.35
  pyridoxal + ATP = pyridoxal 5'-phosphate + ADP + H(+) [RHEA:10224]
  pyridoxine + ATP = pyridoxine 5'-phosphate + ADP + H(+) [RHEA:25108]
  pyridoxamine + ATP = pyridoxamine 5'-phosphate + ADP + H(+) [RHEA:25104]
  Cofactors: Mg(2+)
  Evidence for the pathway: by sequence model

Sub-pathway: pyridoxal 5'-phosphate from pyridoxamine 5'-phosphate
Step 1 of 1: Pyridoxine/pyridoxamine 5'-phosphate oxidase, gene pdxH (STM1448), UniProt Q8ZPM9, EC 1.4.3.5
  pyridoxamine 5'-phosphate + O2 + H2O = pyridoxal 5'-phosphate + H2O2 + NH4(+) [RHEA:15817]
  pyridoxine 5'-phosphate + O2 = pyridoxal 5'-phosphate + H2O2 [RHEA:15149]
  Cofactors: FMN
  Function: Catalyzes the oxidation of either pyridoxine 5'-phosphate (PNP) or pyridoxamine 5'-phosphate (PMP) into pyridoxal 5'-phosphate (PLP).
  Evidence for the pathway: by sequence model

Sub-pathway: pyridoxine 5'-phosphate from pyridoxine
Step 1 of 1: Pyridoxine/pyridoxal/pyridoxamine kinase, gene pdxK (STM2435), UniProt P40192, EC 2.7.1.35
  pyridoxal + ATP = pyridoxal 5'-phosphate + ADP + H(+) [RHEA:10224]
  pyridoxine + ATP = pyridoxine 5'-phosphate + ADP + H(+) [RHEA:25108]
  pyridoxamine + ATP = pyridoxamine 5'-phosphate + ADP + H(+) [RHEA:25104]
  Cofactors: Mg(2+)
  Function: B6-vitamer kinase involved in the salvage pathway of pyridoxal 5'-phosphate (PLP). Catalyzes the phosphorylation of pyridoxine (PN), pyridoxal (PL), and pyridoxamine (PM), forming their respective 5'-phosphorylated esters, i.e. PNP, PLP and PMP.
  Evidence for the pathway: by sequence model

Sub-pathway: pyridoxal 5'-phosphate from pyridoxine 5'-phosphate
Step 1 of 1: Pyridoxine/pyridoxamine 5'-phosphate oxidase, gene pdxH (STM1448), UniProt Q8ZPM9, EC 1.4.3.5
  pyridoxamine 5'-phosphate + O2 + H2O = pyridoxal 5'-phosphate + H2O2 + NH4(+) [RHEA:15817]
  pyridoxine 5'-phosphate + O2 = pyridoxal 5'-phosphate + H2O2 [RHEA:15149]
  Cofactors: FMN
  Function: Catalyzes the oxidation of either pyridoxine 5'-phosphate (PNP) or pyridoxamine 5'-phosphate (PMP) into pyridoxal 5'-phosphate (PLP).
  Evidence for the pathway: by sequence model

Pathway: pyridoxal 5'-phosphate salvage (cofactor metabolism) in Salmonella typhimurium (strain LT2 / SGSC1412 / ATCC 700720).
